Simplified synopsis on the PI3K-AKT and RAS-MAPK signaling pathways and their interactions
Germline PTPN11 and somatic PIK3CA variant in a boy with megalencephaly-capillary malformation syndrome (MCAP) - pure coincidence?. Dennis Döcker, et al. Eur J Hum Genet. 2015 Mar;23(3):409-412. PMC4326712, F2

Simplified synopsis on the PI3K-AKT and RAS-MAPK signaling pathways and their interactions. The signaling cascades start at a receptor tyrosine kinase (e.g., a growth hormone receptor). Shown on the left is the PI3K-AKT pathway, on the right the RAS-MAPK pathway. (Some) interactions of the pathways are highlighted by thick arrows: activated RAS is known to interact with PI3K, activating its downstream signaling. Furthermore, SHP2 (the protein encoded by PTPN11) also interacts with the PI3K pathway. The effects are shown in the red boxes: inhibition of apoptosis, start of translation, induction of cell proliferation and inhibition of cell differentiation. All of these are possible underlying mechanisms not only of MCAP, but also of tumorigenesis. GF, growth factor; RTK, receptor tyrosine kinase; PI3K, phosphatidyl-inositol-3-kinase; PIP2, phosphatidyl-inositol-bisphosphate; PIP3, phosphatidyl-inositol-trisphosphate; AKT, PKB (protein kinase b); BAX, Bcl-2-like protein 4; Rheb, Ras homolog enriched in brain; mTOR, mammalian target of rapamycin; S6K, S6 kinase; FOXO, forkhead box protein O; GRP2, growth factor receptor-bound protein 2; GAB2, GRB2-associated protein 2; SHC, Src 2 homology domain containing; SHP2, gene product of PTPN11; SOS, son of sevenless; RAS, rat sarcoma protein; RAF, RAS-associated factor; MEK, mitogene-activated protein kinase kinase, ERK, extracellular signal-regulated kinase; AP-1, activating protein 1. The full colour version of this figure is available at European Journal of Human Genetics online.

Candidate Homo sapiens genes, from OCR of the figure and alias matching: GRB2, GAB2, RHEB, BAX, MTOR
